Lipolytic and lipogenic pathways in white adipose tissue
Alcohol, Adipose Tissue and Lipid Dysregulation. Jennifer L. Steiner, et al. Biomolecules. 2017 Mar;7(1):16. PMC5372728, F1

Overview of the lipolytic and lipogenic pathways in white adipose tissue. Lipolysis is predominantly activated by the β-adrenergic signaling pathway that increased the release of free fatty acids (FFA) and glycerol. Lipogenesis is stimulated by insulin and enhances the uptake of FFA and synthesis and storage of triacylglycerol (TAG). The shaded areas represent adipocytes. Abbreviations: epinephrine (Epi); norepinephrine (NE); cyclic adenosine monophosphate (cAMP); adenosine triphosphate (ATP); phosphodiesterase (PDE); protein kinase A (PKA); hormone sensitive lipase (HSL); phosphoinositide 3-kinase (PI3K); adipose tissue triglyceride lipase (ATGL); diacylglycerol (DAG); monoacylglycerol (MAG); extracellular signal related kinase (ERK); adenosine monophosphate kinase (AMPK); ATP-citrate lyase (ACL); Acetyl Coenzyme A (CoA) carboxylase (ACC); fatty acid synthase (FASN); fatty acid transport proteins (FATPs); lipoprotein lipase (LPL); mitogen activated protein kinase (MAPK); cluster of differentiation 36 (CD36); glucose transporter-4 (GLUT4).

Candidate Homo sapiens genes, from OCR of the figure and alias matching: LPL, CD36, MAG, FASN, ACY1
